Organism: Homo sapiens
Location: Secreted
General function: Involved in chemokine activity
Specific function: Chemotactic activity for resting CD4, CD8 T-cells and eosinophils. Binds to CCR3 and CCR10 and induces calcium mobilization in a dose-dependent manner
Domains: IL8 (PF00048)

Associated metabolites
Calcium

Gene Ontology
Component: extracellular region
Function: binding; chemokine activity; cytokine activity; receptor binding; protein binding
Process: immune response; immune system process

References
PMID 15489334, PMID 10781587, PMID 10975800

Protein: C-C motif chemokine 28 (gene CCL28, UniProt Q9NRJ3, HMDBP07572, locus 5p12); also called MEC, Mucosae-associated epithelial chemokine, Protein CCK1, Small-inducible cytokine A28